Pathway figure: Wnt and Ras-MAPK pathway genes and interacting genes with AURKA, significantly deregulated (DEA) or in the most significantly deregulated gene module (Heinz) in the two cell lines, SW480 and Caco2
Paper: Aurora kinase A (AURKA) interaction with Wnt and Ras-MAPK signalling pathways in colorectal cancer. Annika Jacobsen, et al. Sci Rep. 2018;8:7522. PMC5951826, Figure 3
Candidate Homo sapiens genes, from OCR of the figure and alias matching: AURKA, CDK6, LCK, UBE2D1, DICER1, PPP1CB, CTNNB1, DDIT3, CTBP1, LAT, RGL1, KRAS, PPP3R1, JUN, RAC2, MAP3K6, ALB, CASK, FOS, KITLG, RAP1B, AXIN2, PRKCA, PLD1, PDGFRA, DUSP5, RACGAP1, C2, PPP3CA

Caption: Wnt and Ras-MAPK pathway genes and interacting genes with AURKA, significantly deregulated (DEA) or in the most significantly deregulated gene module (Heinz) in the two cell lines, SW480 and Caco2. (A) Overview of AURKA, the genes in the Wnt and Ras-MAPK pathways, and the genes connecting these, either significantly deregulated (DEA; q-value < 0.05, red for down and blue for upregulation) or found in the most significantly deregulated gene module (Heinz, grey edges) in the two cell lines. (B) and (C) Interactions between AURKA (top-middle, purple) and the Wnt and Ras-MAPK signalling genes (green shades) deduced together with additional ‘connecting genes’ (orange) using a shortest path analysis in SW480 (B) and Caco2 (C).
